Reaction catalysed:
- 9H-fluoren-9-ol + NADP(+) = 9H-fluoren-9-one + NADPH + H(+)
- 9H-fluoren-9-ol + NAD(+) = 9H-fluoren-9-one + NADH + H(+)
Rhea reactions: 9H-fluoren-9-ol + NADP(+) = 9H-fluoren-9-one + NADPH + H(+) (RHEA:12212); 9H-fluoren-9-ol + NAD(+) = 9H-fluoren-9-one + NADH + H(+) (RHEA:12216)
Pathways recorded on its proteins:
- Aromatic compound metabolism (1)

Swiss-Prot proteins (1 in 1 organisms):
- Terrabacter sp. (strain DBF63): flnB (Q93UV4)

This is EC 1.1.1.256, fluoren-9-ol dehydrogenase.
Class: Oxidoreductases (EC 1.-.-.-) > Acting on the CH-OH group of donors (EC 1.1.-.-) > With NAD(+) or NADP(+) as acceptor (EC 1.1.1.-)
Comments:
- Involved in the pathway for fluorene metabolism in Arthrobacter sp.
